Relations of Homo sapiens ASF1A in PhosphoSitePlus, through Pathway Commons

ASF1A has its phosphorylation controlled by CHEK1 [PMID 18452278, 19413330, 21659604, 21983960, 22424773, 25159151 and 2 more]; PRKDC [PMID 20016786, 20068231, 24719451, 27251275, 29478807]; TLK2 [PMID 20016786, 20068231, 24719451, 27251275, 29478807].